Relations of Homo sapiens CDK20 in HumanCyc, through Pathway Commons
The pairs below are inferred automatically from reactions and complexes. Any citations are for those, not for the pair itself.

CDK20 catalyses a step that follows the step catalysed by OGA [PMID 11788610].